MNXR164135: reaction in the MetaNetX namespace

Reaction: ent-cassa-12,15-dien-2beta-ol (MNXM147757) + a reduced flavin (MNXM728238) + O2 (MNXM735438) = an oxidized flavin (MNXM729100) + ent-cassa-12,15-dien-2beta,3beta-ol (MNXM745662) + H2O (WATER)
Not balanced or not checked.

The same reaction in each source database:
- MetaCyc RXN-18945: ent-cassa-12,15-dien-2beta-ol + a reduced [NADPH-hemoprotein reductase] + dioxygen => ent-cassa-12,15-dien-2beta,3beta-diol + an oxidized [NADPH-hemoprotein reductase] + H2O
